large1 (ZFIN:ZDB-GENE-061204-1)
Organism: Danio rerio
Type: Gene Ontology causal activity model

Other statements:
- large1 (located in Golgi apparatus) [PMID 15958417]